succinate dehydrogenase (ubiquinone) flavoprotein subunit
KEGG ortholog K00234
Symbol: SDHA, SDH1
EC: 1.3.5.1

[Reactions catalysed]
* Quinone + Succinate <=> Hydroquinone + Fumarate (R02164)
* Ubiquinone + Succinate <=> Ubiquinol + Fumarate (R13223)

[Pathways]
* Citrate cycle (TCA cycle) (map00020)
* Oxidative phosphorylation (map00190)
* Metabolic pathways (map01100)
* Biosynthesis of secondary metabolites (map01110)
* Microbial metabolism in diverse environments (map01120)
* Carbon metabolism (map01200)
* Thermogenesis (map04714)
* Non-alcoholic fatty liver disease (map04932)
* Alzheimer disease (map05010)
* Parkinson disease (map05012)
* Amyotrophic lateral sclerosis (map05014)
* Huntington disease (map05016)
* Prion disease (map05020)
* Pathways of neurodegeneration - multiple diseases (map05022)
* Chemical carcinogenesis - reactive oxygen species (map05208)
* Diabetic cardiomyopathy (map05415)

[Modules]
* Citrate cycle (TCA cycle, Krebs cycle) (M00009)
* Citrate cycle, second carbon oxidation, 2-oxoglutarate => oxaloacetate (M00011)
* Succinate dehydrogenase (ubiquinone) (M00148)

[Diseases]
* Dilated cardiomyopathy (H00294)
* Diseases of the tricarboxylic acid cycle (H01022)
* Mitochondrial complex II deficiency (H02005)
* Paraganglioma (H02538)

[Functional classification]
* Enzymes > 1. Oxidoreductases > 1.3  Acting on the CH-CH group of donors > 1.3.5  With a quinone or related compound as acceptor > 1.3.5.1  succinate dehydrogenase

[Genes in model organisms]
* Homo sapiens (human): SDHA
* Mus musculus (house mouse): Sdha
* Drosophila melanogaster (fruit fly): SdhA, SdhAL
* Caenorhabditis elegans (nematode): sdha-1, sdha-2
* Saccharomyces cerevisiae (budding yeast): SDH9, SDH1
* Arabidopsis thaliana (thale cress): SDH1-2, SDH1-1
* Rattus norvegicus (rat): Sdha
* Danio rerio (zebrafish): sdha
* Schizosaccharomyces pombe (fission yeast): sdh1
* Oryza sativa japonica (Japanese rice): FP

[Cross-references]
* COG: COG1053
* GO: 0008177

[References]
* Morris AA et al. The cDNA sequence of the flavoprotein subunit of human heart succinate dehydrogenase. Biochim Biophys Acta 1185:125-8 (1994) PMID:8142412
* Renkema GH et al. SDHA mutations causing a multisystem mitochondrial disease: novel mutations and genetic overlap with hereditary tumors. Eur J Hum Genet 23:202-9 (2015) doi:10.1038/ejhg.2014.80
